Benzoyl-CoA degradation in Thauera aromatica

Class: Aromatic compound metabolism

Member: Cyclohexa-1,5-dienecarbonyl-CoA hydratase, gene dch, UniProt O87873, EC 4.2.1.100
  cyclohexa-1,5-diene-1-carbonyl-CoA + H2O = 6-hydroxycyclohex-1-ene-1-carbonyl-CoA [RHEA:21856]
  Function: Catalyzes the hydration of cyclohexa-1,5-diene-1-carboxyl-CoA.
Member: 6-hydroxycyclohex-1-ene-1-carbonyl-CoA dehydrogenase, gene had, UniProt O87871, EC 1.1.1.368
  6-hydroxycyclohex-1-ene-1-carbonyl-CoA + NAD(+) = 6-oxocyclohex-1-ene-1-carbonyl-CoA + NADH + H(+) [RHEA:18265] PMID:10406950
  Cofactors: Zn(2+)
  Evidence for the pathway: curator inference (PMID:9746358)
Member: 6-oxocyclohex-1-ene-1-carbonyl-CoA hydrolase, gene oah, UniProt O87872, EC 3.7.1.21
  6-oxocyclohex-1-ene-1-carbonyl-CoA + 2 H2O = 3-hydroxy-6-carboxyhexanoyl-CoA + H(+) [RHEA:39651] PMID:10406950
  Evidence for the pathway: curator inference (PMID:9746358)
